Organism: Methylibium petroleiphilum PM1
Source: RegPrecise 3
Regulator type: Transcription factor
Size: 2 genes in 2 operons
Method: comparative genomics reconstruction; positions are relative to the first gene's start codon

Regulated operons:
- Lcho_3026. Site: TCTTGTATACCAAT at -96 (score 4.8). Genes: Lcho_3026 (Mpe_A0769): ABC transporter, periplasmic ligand binding protein, Bmp family.
- uahA. Site: TCTGGTACACAAGA at -33 (score 5.1). Genes: uahA (Mpe_A0773): Allophanate hydrolase (EC 3.5.1.54).

Regulon: Daci_3836 regulon
Regulator family: GntR/Others
Regulator locus tag: Mpe_A0770
Regulog: Daci_3836 - Comamonadaceae
